# References for The Acyl Protein Thioesterase (APTE) Family (TC 8.A.161)

Lin, D.T. and E. Conibear. (2015). ABHD17 proteins are novel protein depalmitoylases that regulate N-Ras palmitate turnover and subcellular localization. Elife 4: e11306.
McClafferty, H., H. Runciman, and M.J. Shipston. (2020). Site-specific deacylation by ABHD17a controls BK channel splice variant activity. J. Biol. Chem. 295: 16487-16496.